A KEGG ortholog group

Pathways:
- MAPK signaling pathway (map04010)
- Ras signaling pathway (map04014)
- Rap1 signaling pathway (map04015)
- Calcium signaling pathway (map04020)
- HIF-1 signaling pathway (map04066)
- PI3K-Akt signaling pathway (map04151)
- Focal adhesion (map04510)
- Integrin signaling (map04518)
- Transcriptional misregulation in cancer (map05202)
- Rheumatoid arthritis (map05323)

Functional classification:
- KEGG Orthology (KO) > Brite Hierarchies > Protein families: metabolism > Protein kinases
- Enzymes > 2. Transferases > 2.7  Transferring phosphorus-containing groups > 2.7.10  Protein-tyrosine kinases > 2.7.10.1  receptor protein-tyrosine kinase
- Protein kinases > Receptor tyrosine kinases (RTK) > VEGFR family [OT]

The ortholog described above: FMS-like tyrosine kinase 1
KEGG ortholog K05096
Symbol: FLT1, VEGFR1
EC: 2.7.10.1

Genes in model organisms:
- Homo sapiens (human): FLT1
- Mus musculus (house mouse): Flt1
- Drosophila melanogaster (fruit fly): Pvr
- Caenorhabditis elegans (nematode): ver-3, ver-1
- Rattus norvegicus (rat): Flt1
- Danio rerio (zebrafish): flt1, kdrl

References:
- Habeck H et al. Analysis of a zebrafish VEGF receptor mutant reveals specific disruption of angiogenesis. Curr Biol 12:1405-12 (2002) doi:10.1016/s0960-9822(02)01044-8
- Wiesmann C et al. Ligand-binding sites in Ig-like domains of receptor tyrosine kinases. J Mol Med 78:247-60 (2000) doi:10.1007/s001090000082
- Stuttfeld E and Ballmer-Hofer K. Structure and function of VEGF receptors. IUBMB Life 61:915-22 (2009) doi:10.1002/iub.234
